EC 1.5.5.2: proline dehydrogenase

Class: Oxidoreductases (EC 1.-.-.-) > Acting on the CH-NH group of donors (EC 1.5.-.-) > With a quinone or similar compound as acceptor (EC 1.5.5.-)
Reaction catalysed:
- L-proline + a quinone = (S)-1-pyrroline-5-carboxylate + a quinol + H(+)
Rhea reactions: L-proline + a quinone = (S)-1-pyrroline-5-carboxylate + a quinol + H(+) (RHEA:23784); a ubiquinone + L-proline = (S)-1-pyrroline-5-carboxylate + a ubiquinol + H(+) (RHEA:42416)
Comments:
- The electrons from L-proline are transferred to the FAD cofactor, and from there to a quinone acceptor.
- In many organisms, ranging from bacteria to mammals, proline is oxidized to glutamate in a two-step process involving this enzyme and EC 1.2.1.88.
- Both activities are carried out by the same enzyme in enterobacteria.
- Formerly EC 1.5.99.8.
Cofactors recorded on its proteins: FAD (27)
Pathways recorded on its proteins:
- Amino-acid degradation; L-proline degradation into L-glutamate; L-glutamate from L-proline (28)

Swiss-Prot proteins (27 in 21 organisms):
- Arabidopsis thaliana (Mouse-ear cress): POX1 (P92983), POX2 (Q6NKX1)
- Bacillus licheniformis (strain ATCC 14580 / DSM 13 / JCM 2505 / CCUG 7422 / NBRC 12200 / NCIMB 9375 / NCTC 10341 / NRRL NRS-1264 / Gibson 46): ycgM (Q65NN3)
- Bacillus subtilis (strain 168): fadM (O32179), putB (P94390)
- Bacillus subtilis subsp. natto: fadM (Q8RMG1), Q8L2I5
- Bos taurus (Bovine): PRODH2 (A6QQ74), PRODH (Q148G5)
- Caenorhabditis elegans: prdh-1 (O45228)
- Deinococcus radiodurans (strain ATCC 13939 / DSM 20539 / JCM 16871 / CCUG 27074 / LMG 4051 / NBRC 15346 / NCIMB 9279 / VKM B-1422 / R1): DR_0814 (Q9RW55)
- Dictyostelium discoideum (Social amoeba): prodh (Q86H28)
- Drosophila melanogaster (Fruit fly): slgA (Q04499)
- Escherichia coli (strain K12): putA (P09546)
- Homo sapiens (Human): PRODH2 (Q9UF12), PRODH (O43272)
- Klebsiella aerogenes (Enterobacter aerogenes): putA (O52485)
- Klebsiella pneumoniae: putA (P23725)
- Mus musculus (Mouse): Prodh2 (Q8VCZ9), Prodh (Q9WU79)
- Rattus norvegicus (Rat): Prodh2 (Q2V057)
- Rhizobium meliloti (Ensifer meliloti) (Sinorhizobium meliloti): putA (P95629)
- Saccharomyces cerevisiae (strain ATCC 204508 / S288c) (Baker's yeast): PUT1 (P09368)
- Salmonella typhimurium (strain LT2 / SGSC1412 / ATCC 700720): putA (P10503)
- Schizosaccharomyces pombe (strain 972 / ATCC 24843) (Fission yeast): SPCC70.03c (O74524)
- Thermus thermophilus (strain ATCC BAA-163 / DSM 7039 / HB27): TT_C1214 (Q72IB8)
- Xenopus laevis (African clawed frog): prodh2 (Q6PAY6)
